L-arabinose degradation via L-arabinitol in Aspergillus niger (strain ATCC MYA-4892 / CBS 513.88 / FGSC A1513)

Class: Carbohydrate degradation

Sub-pathway: D-xylulose 5-phosphate from L-arabinose (fungal route)
Step 2 of 5: L-arabinitol 4-dehydrogenase, gene ladA, UniProt A2QAC0, EC 1.1.1.12
  L-arabinitol + NAD(+) = L-xylulose + NADH + H(+) [RHEA:16381] PMID:16321042
  Cofactors: Zn(2+)
  Evidence for the pathway: experimental (PMID:16321042)
Step 4 of 5: Probable D-xylulose reductase A, gene xdhA, UniProt A2QY54, EC 1.1.1.9
  xylitol + NAD(+) = D-xylulose + NADH + H(+) [RHEA:20433]
  Cofactors: Zn(2+)
